# [Glycine cleavage system H]-N6-octanoyl-L-lysine <=> Dihydrolipoylprotein
KEGG reaction R12691

## Equation
[Glycine cleavage system H]-N6-octanoyl-L-lysine <=> Dihydrolipoylprotein

## Compounds
* Dihydrolipoylprotein (C02972, C8H16NOS2R)
* [Glycine cleavage system H]-N6-octanoyl-L-lysine (C22159, C8H16NOR)

## Pathways
* Lipoic acid metabolism (map00785)
* Metabolic pathways (map01100)

## Orthologs
* lipoyl synthase (lipS1, K09711)
* lipoyl synthase (lipS2, K24689)

## Comment
* incomplete reaction

## References
* Jin JQ et al. A Structurally Novel Lipoyl Synthase in the Hyperthermophilic Archaeon Thermococcus kodakarensis. Appl Environ Microbiol 86:e01359-20 (2020) PMID:32978128
